Text mining of the figure suggests these Homo sapiens genes: TLR4, MYD88, TBK1, IL18, IL4

Caption: Schematic model illustrating the signaling pathway by which angiogenin (ANG) reduces the inflammatory responses involving TANK-binding kinase (TBK)1- and IkappaB kinase-epsilon (IKK-ε)-mediated nuclear translocation of nuclear factor-kappaB (NF-κB) in tumor necrosis factor-alpha (TNF-α)- or lipopolysaccharide (LPS)-induced inflammatory human corneal fibroblasts (HCFs). ANG down-regulates the mRNA expression of pro-inflammatory cytokines (interleukin [IL]-1β, IL-6 and IL-8) and up-regulates the mRNA expression of anti-inflammatory cytokines (IL-4 and IL-10). ANG suppresses the nuclear translocation of NF-κB through the inhibition of TNF-α receptor (TNFR)1 and TNFR2 mRNA expression and TBK1 production in TNF-α-induced inflammatory HCFs. ANG also reduces NF-κB nuclear translocation through a reduction in toll-like receptor (TLR)4 and myeloid differentiation primary response gene (MYD)88 mRNA expression and IKK-ε expression in LPS-induced inflammatory HCFs. The cascade underlying the effect of ANG results in a suppression of inflammatory cytokines and chemokines such as TNF-α, monocyte chemotactic protein (MCP)-1, MCP-2, IL-6 and IL-8
Paper: Angiogenin ameliorates corneal opacity and neovascularization via regulating immune response in corneal fibroblasts. Seung Hoon Lee, et al. BMC Ophthalmol. 2016;16:57. PMC4926301, Fig. 8
Pathway figure: Angiogenin ameliorates corneal opacity and neovascularization via regulating immune response in corneal fibroblasts.
